Pathway: riboflavin biosynthesis
Organism: Campylobacter jejuni subsp. jejuni serotype O:2 (strain ATCC 700819 / NCTC 11168)

Class: Cofactor biosynthesis

Sub-pathway: 2-hydroxy-3-oxobutyl phosphate from D-ribulose 5-phosphate
Step 1 of 1: 3,4-dihydroxy-2-butanone 4-phosphate synthase, gene ribB (Cj0572), UniProt Q9PHU4, EC 4.1.99.12
  D-ribulose 5-phosphate = (2S)-2-hydroxy-3-oxobutyl phosphate + formate + H(+) [RHEA:18457]
  Cofactors: Mg(2+), Mn(2+)
  Function: Catalyzes the conversion of D-ribulose 5-phosphate to formate and 3,4-dihydroxy-2-butanone 4-phosphate.

Sub-pathway: riboflavin from 2-hydroxy-3-oxobutyl phosphate and 5-amino-6-(D-ribitylamino)uracil
Step 1 of 2: 6,7-dimethyl-8-ribityllumazine synthase, gene ribH (Cj0383c), UniProt Q9PIB9, EC 2.5.1.78
  (2S)-2-hydroxy-3-oxobutyl phosphate + 5-amino-6-(D-ribitylamino)uracil = 6,7-dimethyl-8-(1-D-ribityl)lumazine + phosphate + 2 H2O + H(+) [RHEA:26152]
  Evidence for the pathway: by sequence model
